MNXR119227: reaction in the MetaNetX namespace

Reaction: dTDP-2,3,6-trideoxy-3-C-methyl-4-O-methyl-3-nitroso-beta-L-arabino-hexopyranose + a reduced two electron carrier + O2 = dTDP-beta-L-evernitrose + Acceptor + H2O
Not balanced or not checked.
Compounds:
- dTDP-2,3,6-trideoxy-3-C-methyl-4-O-methyl-3-nitroso-beta-L-arabino-hexopyranose (MNXM1100371; chebi:77142), C18H27N3O14P2, charge -2, SMILES CO[C@H]1[C@H](C)O[C@H](OP(=O)([O-])OP(=O)([O-])OC[C@H]2O[C@@H](N3C=C(C)C(=O)NC3=O)C[C@@H]2O)C[C@]1(C)N=O
- a reduced two electron carrier (MNXM36; metacycM:Donor-H2), H4*, charge 0, SMILES [H][*]([H])([H])[H]
- O2 (MNXM735438; chebi:15379), O2, charge 0, SMILES O=O
- dTDP-beta-L-evernitrose (MNXM1100768; chebi:77141), C18H27N3O15P2, charge -2, SMILES CO[C@H]1[C@H](C)O[C@H](OP(=O)([O-])OP(=O)([O-])OC[C@H]2O[C@@H](N3C=C(C)C(=O)NC3=O)C[C@@H]2O)C[C@]1(C)[N+](=O)[O-]
- Acceptor (MNXM8975; keggC:C00028)
- H2O (WATER; mnx:WATER), H2O, charge 0, SMILES [H]O[H]

The same reaction in each source database:
- MetaCyc RXN-15231: dTDP-2,3,6-trideoxy-3-C-methyl-4-O-methyl-3-nitroso-beta-L-arabino-hexopyranose + dioxygen + a reduced two electron carrier => dTDP-beta-L-evernitrose + H2O + an oxidized electron carrier
- ModelSEED rxn43498: O2 + Donor-H2 + dTDP-2,3,6-trideoxy-3-C-methyl-4-O-methyl-3-nitroso-beta-L-arabino-hexopyranose = H2O + Acceptor + dTDP-beta-L-evernitrose
